Cholesterol
Mesocricetus auratus, Comparative Toxicogenomics Database, MeSH D002784

Cholesterol results in increased expression of mRNA:
- ABCA1, ABCG1, ABCG5, ABCG8 (PMID 15342687)
- PPARA (PMID 22570273)

Interactions in context:
- [[Cajanus cajan extract results in increased expression of CYP7A1 mRNA] co-treated with [Cajanus cajan extract results in increased expression of LDLR mRNA]] results in decreased abundance of Cholesterol (PMID 23287313)
- [[Cajanus cajan extract results in increased expression of CYP7A1 mRNA] co-treated with [Cajanus cajan extract results in increased expression of LDLR mRNA]] results in increased metabolism of Cholesterol (PMID 23287313)
- [[[Cajanus cajan extract results in increased expression of CYP7A1 mRNA] co-treated with [Cajanus cajan extract results in increased expression of LDLR mRNA]] results in increased metabolism of Cholesterol] which results in increased chemical synthesis of Bile Acids and Salts (PMID 23287313)
- Iron-Dextran Complex inhibits the reaction [Cholesterol results in increased expression of PPARA mRNA] (PMID 22570273)

Effects on cell and tissue processes:
- Bile Acids and Salts analog inhibits the reaction [[Dietary Fats results in decreased cholesterol homeostasis] which results in increased abundance of Cholesterol], in Serum (PMID 32738331)
- [[Coconut Oil co-treated with Cholesterol, Dietary co-treated with Cholic Acid] results in decreased cholesterol homeostasis] which results in increased abundance of Cholesterol, in Plasma (PMID 25218494, 26004525)
- [[Coconut Oil co-treated with Cholesterol, Dietary co-treated with Cholic Acid] results in decreased cholesterol homeostasis] which results in increased abundance of Cholesterol, in Liver (PMID 25218494)
- [[Coconut Oil co-treated with Cholesterol, Dietary co-treated with Cholic Acid] results in decreased cholesterol homeostasis] which results in increased abundance of Cholesterol, in Heart (PMID 25218494)
- [[Coconut Oil co-treated with Cholesterol, Dietary co-treated with Cholic Acid] results in decreased cholesterol homeostasis] which results in increased abundance of Cholesterol, in Aorta (PMID 25218494)
- [Dietary Fats results in decreased cholesterol homeostasis] which results in increased abundance of Cholesterol, in Liver (PMID 32738331)
- [Dietary Fats results in decreased cholesterol homeostasis] which results in increased abundance of Cholesterol, in Serum (PMID 32738331)
- geraniol inhibits the reaction [[[Coconut Oil co-treated with Cholesterol, Dietary co-treated with Cholic Acid] results in decreased cholesterol homeostasis] which results in increased abundance of Cholesterol], in Plasma (PMID 25218494, 26004525)
- geraniol inhibits the reaction [[[Coconut Oil co-treated with Cholesterol, Dietary co-treated with Cholic Acid] results in decreased cholesterol homeostasis] which results in increased abundance of Cholesterol], in Liver (PMID 25218494)
- geraniol inhibits the reaction [[[Coconut Oil co-treated with Cholesterol, Dietary co-treated with Cholic Acid] results in decreased cholesterol homeostasis] which results in increased abundance of Cholesterol], in Heart (PMID 25218494)
- geraniol inhibits the reaction [[[Coconut Oil co-treated with Cholesterol, Dietary co-treated with Cholic Acid] results in decreased cholesterol homeostasis] which results in increased abundance of Cholesterol], in Aorta (PMID 25218494)
- [[Cholesterol, Dietary co-treated with Dietary Fats] affects cholesterol metabolic process] which results in increased abundance of Cholesterol, in Plasma (PMID 20974698)
- [Dietary Fats affects cholesterol metabolic process] which results in increased abundance of Cholesterol, in Serum (PMID 37459939)
- [Dietary Fats affects cholesterol metabolic process] which results in increased abundance of Cholesterol, in Testis (PMID 37459939)
- diethyl 2-((3-dimethylcarbamoyl-4-((4'-trifluoromethylbiphenyl-2-carbonyl)amino)phenyl)acetyloxymethyl)-2-phenylmalonate inhibits the reaction [[[Cholesterol, Dietary co-treated with Dietary Fats] affects cholesterol metabolic process] which results in increased abundance of Cholesterol], in Plasma (PMID 20974698)
- [[lard co-treated with Cholesterol, Dietary] affects cholesterol metabolic process] which results in increased secretion of Cholesterol, in Serum (PMID 23691094)
- [LDLR protein affects cholesterol metabolic process] which results in increased abundance of Cholesterol, in Serum (PMID 37459939)
- LDLR protein affects the reaction [[Dietary Fats affects cholesterol metabolic process] which results in increased abundance of Cholesterol], in Testis (PMID 37459939)
- nuciferine inhibits the reaction [[[lard co-treated with Cholesterol, Dietary] affects cholesterol metabolic process] which results in increased secretion of Cholesterol], in Serum (PMID 23691094)
- [Butter results in decreased lipid homeostasis] which results in increased abundance of Cholesterol, in Serum (PMID 16631440)
- [[Coconut Oil co-treated with Cholesterol, Dietary] affects lipid homeostasis] which results in increased abundance of Cholesterol, in Plasma (PMID 15735083)
- [[Margarine co-treated with Cholesterol, Dietary] affects lipid homeostasis] which results in increased abundance of Cholesterol, in Plasma (PMID 15735083)
- [Margarine results in increased positive regulation of cholesterol metabolic process] which results in increased abundance of Cholesterol, in Liver (PMID 16631440)
- [Rapeseed Oil results in increased positive regulation of cholesterol metabolic process] which results in increased abundance of Cholesterol, in Liver (PMID 16631440)
- [Soybean Oil results in increased positive regulation of cholesterol metabolic process] which results in increased abundance of Cholesterol, in Liver (PMID 16631440)
- [Pectins results in decreased positive regulation of intestinal cholesterol absorption] which results in increased abundance of Cholesterol, in Feces (PMID 26070415)
- [Cholesterol, Dietary affects regulation of cholesterol metabolic process] which results in increased abundance of Cholesterol, in Feces (PMID 26070415)
